MNXR168945: reaction in the MetaNetX namespace

Reaction: 2 Fe(II)-[cytochrome b5] (MNXM1090125) + 4,4-dimethyl-5alpha-cholest-8-en-3beta-ol (MNXM5534) + O2 (MNXM735438) = 2 Fe(III)-[cytochrome b5] (MNXM1090126) + 4alpha-hydroxymethyl-4beta-methyl-5alpha-cholest-8-en-3beta-ol (MNXM726095) + H2O (WATER)
Not balanced or not checked.
Compounds:
- Fe(II)-[cytochrome b5] (MNXM1090125; rheaG:10438)
- 4,4-dimethyl-5alpha-cholest-8-en-3beta-ol (MNXM5534; chebi:87044), C29H50O, charge 0, SMILES CC(C)CCC[C@@H](C)[C@H]1CC[C@H]2C3=C(CC[C@]12C)[C@@]1(C)CC[C@H](O)C(C)(C)[C@@H]1CC3
- O2 (MNXM735438; chebi:15379), O2, charge 0, SMILES O=O
- Fe(III)-[cytochrome b5] (MNXM1090126; rheaG:10439)
- 4alpha-hydroxymethyl-4beta-methyl-5alpha-cholest-8-en-3beta-ol (MNXM726095; chebi:87045), C29H50O2, charge 0, SMILES CC(C)CCC[C@@H](C)[C@H]1CC[C@H]2C3=C(CC[C@]12C)[C@@]1(C)CC[C@H](O)[C@@](C)(CO)[C@@H]1CC3
- H2O (WATER; mnx:WATER), H2O, charge 0, SMILES [H]O[H]

The same reaction in each source database:
- Rhea 46816: 4,4-dimethyl-5alpha-cholest-8-en-3beta-ol + 2 Fe(II)-[cytochrome b5] + O2 + 2 H(+) = 4alpha-hydroxymethyl-4beta-methyl-5alpha-cholest-8-en-3beta-ol + 2 Fe(III)-[cytochrome b5] + H2O
